LINC02664 (Homo sapiens): relations recorded in Comparative Toxicogenomics Database

LINC02664 is affected by Aflatoxin B2 alpha [PMID 30157460].